AK9 (adenylate kinase domain containing 1)
Signalling relations curated in SPIKE. Organism: Homo sapiens.

- Interacts with: PEA15 (IP) [PMID 16169070]